Automatic matches of the figure's words to Homo sapiens gene names (unchecked): CCM2, PDCD10, ELK1

Caption: PDCD10/MST4 signaling pathway and CCM protein function. The CCM1/2 complex may modulate integrin-mediated cell adhesion via association with ICAP1 in the cytoplasm, as well as organize a p38 MAPK signaling complex (). However, it has been reported that MST4 activated MEK-1/ERK via a Ras/Raf independent pathway (). These data, and ours, confirmed that PDCD10 (CCM3) interacted with MST4 and modulated the ERK MAPK cascade, but not P38 and JNK, resulting in growth induction and cellular transformation.
Paper: PDCD10 Interacts with Ste20-related Kinase MST4 to Promote Cell Growth and Transformation via Modulation of the ERK Pathway. Xi Ma, et al. Mol Biol Cell. 2007 Jun;18(6):1965-1978. PMC1877091, F15
Pathway figure: PDCD10/MST4 signaling pathway and CCM protein function
